Treat, carbamazepine leads to Binding to voltage-gated sodium channel
Key event relationship 1456, AOP-Wiki
Upstream event: Treat, carbamazepine
Downstream event: Binding to voltage-gated sodium channel

Part of:
- Molecular events lead to epilepsy (AOP 215)
- presynaptic neuron 1 activation to epilepsy (AOP 230)